H2O (part 2 of 15)
KEGG compound C00001

## Reactions
- Agmatine + H2O <=> Putrescine + Urea (R01157, EC 3.5.3.11)
- L-Histidinol + 2 NAD+ + H2O <=> L-Histidine + 2 NADH + 2 H+ (R01158, EC 1.1.1.23)
- L-Histidinal + H2O + NAD+ <=> L-Histidine + NADH + H+ (R01163, EC 1.1.1.23)
- Carnosine + H2O <=> beta-Alanine + L-Histidine (R01166, EC 3.4.13.18, 3.4.13.20)
- 3-Ethylmalate + CoA <=> Butanoyl-CoA + H2O + Glyoxylate (R01180, EC 2.3.3.7)
- myo-Inositol + Oxygen <=> D-Glucuronate + H2O (R01184, EC 1.13.99.1)
- Inositol 1-phosphate + H2O <=> myo-Inositol + Orthophosphate (R01185, EC 3.1.3.25)
- myo-Inositol 4-phosphate + H2O <=> myo-Inositol + Orthophosphate (R01186, EC 3.1.3.25)
- 1D-myo-Inositol 3-phosphate + H2O <=> myo-Inositol + Orthophosphate (R01187, EC 3.1.3.25)
- sn-Glycero-3-phospho-1-inositol + H2O <=> myo-Inositol + sn-Glycerol 3-phosphate (R01193, EC 3.1.4.44)
- alpha-D-Galactosyl-(1->3)-1D-myo-inositol + H2O <=> myo-Inositol + D-Galactose (R01194, EC 3.2.1.22)
- N-Acetyl-D-glucosamine + H2O <=> D-Glucosamine + Acetate (R01200, EC 3.5.1.33)
- N-Acetyl-alpha-D-glucosamine + NAD+ + H2O <=> N-Acetyl-D-glucosaminate + NADH + H+ (R01202, EC 1.1.1.240)
- N-Acetyl-D-glucosamine + Oxygen + H2O <=> N-Acetyl-D-glucosaminate + Hydrogen peroxide (R01203, EC 1.1.3.29)
- Chitin + H2O <=> N-Acetyl-D-glucosamine + Chitin (R01206, EC 3.2.1.14, 3.2.1.231)
- 2,3-Dihydroxy-3-methylbutanoate <=> 3-Methyl-2-oxobutanoic acid + H2O (R01209, EC 4.2.1.9)
- L-Valine + NADP+ + H2O <=> 3-Methyl-2-oxobutanoic acid + Ammonia + NADPH + H+ (R01212, EC 1.4.1.8)
- alpha-Isopropylmalate + CoA <=> Acetyl-CoA + 3-Methyl-2-oxobutanoic acid + H2O (R01213, EC 2.3.3.13)
- 5,10-Methylenetetrahydrofolate + D-Alanine + H2O <=> Tetrahydrofolate + 2-Methylserine (R01225, EC 2.1.2.7)
- 5,10-Methylenetetrahydrofolate + 3-Methyl-2-oxobutanoic acid + H2O <=> Tetrahydrofolate + 2-Dehydropantoate (R01226, EC 2.1.2.11)
- GMP + H2O <=> Guanosine + Orthophosphate (R01227, EC 3.1.3.5, 3.1.3.-)
- ATP + Xanthosine 5'-phosphate + L-Glutamine + H2O <=> AMP + Diphosphate + GMP + L-Glutamate (R01231, EC 6.3.5.2)
- P1,P4-Bis(5'-guanosyl) tetraphosphate + H2O <=> GTP + GMP (R01232, EC 3.6.1.17)
- GDP-glucose + H2O <=> GMP + D-Glucose 1-phosphate (R01233, EC 3.6.1.-)
- 3',5'-Cyclic GMP + H2O <=> GMP (R01234, EC 3.1.4.17, 3.1.4.35)
- Thioglucoside + H2O <=> Thiol + Sugar (R01237, EC 3.2.1.147)
- Phenol + Acetate <=> Phenyl acetate + H2O (R01241, EC 3.1.1.2)
- Aryl sulfate + H2O <=> Phenol + Sulfate (R01243, EC 3.1.6.1)
- Adenine + H2O <=> Hypoxanthine + Ammonia (R01244, EC 3.5.4.2)
- Adenosine + H2O <=> Adenine + D-Ribose (R01245, EC 3.2.2.1, 3.2.2.7)
- L-Amino acid + NAD+ + H2O <=> 2-Oxo acid + Ammonia + NADH + H+ (R01258, EC 1.4.1.5)
- L-Amino acid + H2O + Oxygen <=> 2-Oxo acid + Ammonia + Hydrogen peroxide (R01259, EC 1.4.3.2)
- L-Amino acid + Oxygen + NADPH <=> N-Hydroxy-amino acid + NADP+ + H2O (R01260, EC 1.14.13.-)
- N-Acyl-L-amino acid + H2O <=> Carboxylate + L-Amino acid (R01263, EC 3.5.1.14)
- N-Methyl-L-amino acid + H2O + Oxygen <=> L-Amino acid + Formaldehyde + Hydrogen peroxide (R01264, EC 1.5.3.2)
- N4-(Acetyl-beta-D-glucosaminyl)asparagine + H2O <=> N-Acetyl-D-glucosamine + L-Asparagine (R01266, EC 3.2.2.11)
- L-Asparagine <=> 3-Cyano-L-alanine + H2O (R01267, EC 3.5.5.4, 4.2.1.65)
- Nicotinamide + H2O <=> Nicotinate + Ammonia (R01268, EC 3.5.1.19)
- Nicotinamide D-ribonucleotide + H2O <=> Nicotinamide + D-Ribose 5-phosphate (R01270, EC 3.2.2.14)
- Nicotinamide-beta-riboside + H2O <=> Nicotinamide + D-Ribose (R01273, EC 3.2.2.3, 3.2.2.1)
- Palmitoyl-CoA + H2O <=> CoA + Hexadecanoic acid (R01274, EC 3.1.2.2, 3.1.2.20)
- L-Homocysteine + H2O <=> Hydrogen sulfide + Ammonia + 2-Oxobutanoate (R01283, EC 4.4.1.2)
- L-Cystathionine + H2O <=> L-Homocysteine + Ammonia + Pyruvate (R01286, EC 4.4.1.13)
- L-Serine + L-Homocysteine <=> Cystathionine + H2O (R01289, EC 4.2.1.22)
- L-Serine + L-Homocysteine <=> L-Cystathionine + H2O (R01290, EC 4.2.1.22)
- 4-Hydroxybenzaldehyde + NAD+ + H2O <=> 4-Hydroxybenzoate + NADH + H+ (R01293, EC 1.2.1.28, 1.2.1.64)
- 4-Hydroxybenzaldehyde + NADP+ + H2O <=> 4-Hydroxybenzoate + NADPH + H+ (R01294, EC 1.2.1.7, 1.2.1.96)
- Benzoate + [Reduced NADPH---hemoprotein reductase] + Oxygen <=> 4-Hydroxybenzoate + [Oxidized NADPH---hemoprotein reductase] + H2O (R01295, EC 1.14.14.92)
- 4-Hydroxybenzoate + Oxygen + NADH + H+ <=> 3,4-Dihydroxybenzoate + NAD+ + H2O (R01296, EC 1.14.13.33)
- 4-Hydroxybenzoate + Oxygen + NADH + H+ <=> Hydroquinone + CO2 + NAD+ + H2O (R01297, EC 1.14.13.64)
- 4-Hydroxybenzoate + Oxygen + NADPH + H+ <=> 3,4-Dihydroxybenzoate + NADP+ + H2O (R01298, EC 1.14.13.2, 1.14.13.33)
- 4-Hydroxybenzoate + Oxygen + NADPH + H+ <=> Hydroquinone + CO2 + NADP+ + H2O (R01299, EC 1.14.13.64)
- 4-Hydroxybenzoyl-CoA + H2O <=> 4-Hydroxybenzoate + CoA (R01301, EC 3.1.2.23)
- 4-Hydroxybenzoate + Acceptor + H2O <=> 4-Hydroxybenzaldehyde + Reduced acceptor + Oxygen (R01303, EC 1.14.99.-)
- 4-Methoxybenzoate + Reduced acceptor + Oxygen <=> 4-Hydroxybenzoate + Formaldehyde + Acceptor + H2O (R01306, EC 1.14.99.15)
- 4-Chlorobenzoate + H2O <=> 4-Hydroxybenzoate + Cl- + H+ (R01307, EC 3.8.1.6)
- 4-Hydroxybenzoate + Acetate + NADH + H+ <=> 4-Coumarate + 2 H2O + NAD+ (R01308)
- Phosphatidylcholine + 2 H2O <=> sn-Glycero-3-phosphocholine + 2 Fatty acid (R01309, EC 3.1.1.5)
- Phosphatidylcholine + H2O <=> Phosphatidate + Choline (R01310, EC 3.1.4.4)
- Phosphatidylcholine + H2O <=> 1,2-Diacyl-sn-glycerol + Choline phosphate (R01312, EC 3.1.4.3)
- Phosphatidylcholine + H2O <=> 1-Acyl-sn-glycero-3-phosphocholine + Carboxylate (R01313, EC 3.1.1.4)
- Phosphatidylcholine + H2O <=> 2-Acyl-sn-glycero-3-phosphocholine + Carboxylate (R01314, EC 3.1.1.32)
- Phosphatidylcholine + H2O <=> 1-Acyl-sn-glycero-3-phosphocholine + Fatty acid (R01315, EC 3.1.1.4)
- Phosphatidylcholine + H2O <=> 2-Acyl-sn-glycero-3-phosphocholine + Fatty acid (R01316, EC 3.1.1.32)
- Phosphatidylcholine + H2O <=> 1-Acyl-sn-glycero-3-phosphocholine + Arachidonate (R01317, EC 3.1.1.4)
- Citrate <=> cis-Aconitate + H2O (R01325, EC 4.2.1.3)
- Dolichyl phosphate D-mannose + H2O <=> Dolichyl phosphate + D-Mannose (R01328, EC 3.1.4.49)
- Epimelibiose + H2O <=> D-Mannose + D-Galactose (R01329, EC 3.2.1.22)
- G10542 + H2O <=> D-Mannose + G10542 (R01331, EC 3.2.1.137, 3.2.1.77)
- 1,4-beta-D-Mannan + (n-1) H2O <=> n D-Mannose (R01332, EC 3.2.1.25, 3.2.1.78)
- Glycolaldehyde + NAD+ + H2O <=> Glycolate + NADH + H+ (R01333, EC 1.2.1.21)
- 2-Phosphoglycolate + H2O <=> Glycolate + Orthophosphate (R01334, EC 3.1.3.18)
- Glycolate + Pyruvate <=> 5-Hydroxy-2,4-dioxopentanoate + H2O (R01335, EC 3.7.1.-)
- 2-Oxoaldehyde + NAD+ + H2O <=> 2-Oxo acid + NADH + H+ (R01337, EC 1.2.1.23)
- 2-Oxoaldehyde + NADP+ + H2O <=> 2-Oxo acid + NADPH + H+ (R01338, EC 1.2.1.49)
- D-Amino acid + H2O + Oxygen <=> 2-Oxo acid + Ammonia + Hydrogen peroxide (R01340, EC 1.4.3.3)
- alpha-Amino acid + H2O + Acceptor <=> 2-Oxo acid + Ammonia + Reduced acceptor (R01342, EC 1.4.99.6)
- Fatty acid + Oxygen + 2 Reduced rubredoxin + 2 H+ <=> omega-Hydroxy fatty acid + 2 Oxidized rubredoxin + H2O (R01347, EC 1.14.15.3)
- Fatty acid + Oxygen + [Reduced NADPH---hemoprotein reductase] <=> omega-Hydroxy fatty acid + [Oxidized NADPH---hemoprotein reductase] + H2O (R01348, EC 1.14.14.177, 1.14.14.80)
- 1-Acylglycerol + H2O <=> Glycerol + Fatty acid (R01351, EC 3.1.1.23)
- 2-Acylglycerol + H2O <=> Glycerol + Fatty acid (R01352, EC 3.1.1.23)
- Acetoacetyl-CoA + H2O <=> Acetoacetate + CoA (R01358, EC 3.1.2.11)
- Acetoacetate + Fumarate <=> 4-Fumarylacetoacetate + H2O (R01364, EC 3.7.1.2)
- Acetoacetate <=> 3-Butynoate + H2O (R01367, EC 4.2.1.27)
- Triacylglycerol + H2O <=> Diacylglycerol + Carboxylate (R01369, EC 3.1.1.3, 3.1.1.34)
- Prephenate <=> Phenylpyruvate + H2O + CO2 (R01373, EC 4.2.1.51, 4.2.1.91)
- D-Phenylalanine + H2O + Quinone <=> Phenylpyruvate + Ammonia + Hydroquinone (R01374, EC 1.4.5.1)
- 5'-Methylthioadenosine + H2O <=> Adenine + 5-Methylthio-D-ribose (R01401, EC 3.2.2.16, 3.2.2.9)
- Formamide <=> Hydrogen cyanide + H2O (R01408, EC 4.2.1.66)
- Hydrogen cyanide + Acetaldehyde + Ammonia <=> alpha-Aminopropiononitrile + H2O (R01410)
- 5-Methylcytosine + H2O <=> Thymine + Ammonia (R01411, EC 3.5.4.1)
- Thymine + Acceptor + H2O <=> 5-Methylbarbiturate + Reduced acceptor (R01413, EC 1.17.99.4)
- Agmatine + H2O <=> N-Carbamoylputrescine + Ammonia (R01416, EC 3.5.3.12)
- Agmatine + Urea <=> Arcaine + H2O (R01418, EC 3.5.3.20)
- Benzaldehyde + NAD+ + H2O <=> Benzoate + NADH + H+ (R01419, EC 1.2.1.28)
- Benzaldehyde + NADP+ + H2O <=> Benzoate + NADPH + H+ (R01420, EC 1.2.1.7)
- Benzoyl phosphate + H2O <=> Benzoate + Orthophosphate (R01421, EC 3.6.1.7)
- 5'-Benzoylphosphoadenosine + H2O <=> AMP + Benzoate (R01423, EC 3.6.1.20)
- Hippurate + H2O <=> Benzoate + Glycine (R01424, EC 3.5.1.32)
- Benzoylagmatine + H2O <=> Benzoate + Agmatine (R01425, EC 3.5.1.40)
- Benzoate + Acetate + NADH + H+ <=> trans-Cinnamate + 2 H2O + NAD+ (R01426)
- D-Xylose + 1,4-beta-D-Xylan <=> 1,4-beta-D-Xylan + H2O (R01433, EC 3.2.1.37)
- L-Valine + H2O + NAD+ <=> 3-Methyl-2-oxobutanoic acid + Ammonia + NADH + H+ (R01434, EC 1.4.1.23, 1.4.1.9)
- Cellotriose + H2O <=> Cellobiose + D-Glucose (R01444, EC 3.2.1.74)
- (S)-Lactaldehyde + NAD+ + H2O <=> (S)-Lactate + NADH + H+ (R01446, EC 1.2.1.22)
- (R)-2-O-Sulfolactate + H2O <=> (R)-Lactate + Sulfate (R01448, EC 3.1.6.17)
- Cholesterol + Oxygen + NADPH + H+ <=> Cholesterol-5alpha,6alpha-epoxide + NADP+ + H2O (R01452, EC 1.14.13.-)
- Cholesterol + Oxygen + NADPH + H+ <=> Cholesterol-5beta,6beta-epoxide + NADP+ + H2O (R01453, EC 1.14.13.-)
- Cholesterol + Oxygen + 2 H+ + 2 Reduced adrenal ferredoxin <=> 20alpha-Hydroxycholesterol + H2O + 2 Oxidized adrenal ferredoxin (R01454, EC 1.14.15.6)
- Cholesteryl-beta-D-glucoside + H2O <=> Cholesterol + D-Glucose (R01460, EC 3.2.1.104)
- Cholesterol ester + H2O <=> Cholesterol + Fatty acid (R01462, EC 3.1.1.13)
- Cholesterol + Oxygen + [Reduced NADPH---hemoprotein reductase] <=> 7alpha-Hydroxycholesterol + [Oxidized NADPH---hemoprotein reductase] + H2O (R01463, EC 1.14.14.23)
- O-Phospho-L-homoserine + H2O <=> L-Threonine + Orthophosphate (R01466, EC 4.2.3.1)
- Ethanolamine + H2O + Oxygen <=> Glycolaldehyde + Ammonia + Hydrogen peroxide (R01469, EC 1.4.3.8)
- sn-Glycero-3-phosphoethanolamine + H2O <=> Ethanolamine + sn-Glycerol 3-phosphate (R01470, EC 3.1.4.2, 3.1.4.46)
- H2O + beta-D-Glucuronoside <=> D-Glucuronate + Alcohol (R01478, EC 3.2.1.31)
- alpha-D-Glucuronoside + H2O <=> Alcohol + D-Glucuronate (R01480, EC 3.2.1.139)
- D-Glucuronolactone + H2O <=> D-Glucuronate (R01483, EC 3.1.1.19)
- D-Glucurono-6,2-lactone + H2O <=> D-Glucuronate (R01484, EC 3.1.1.19)
- Aromatic aldehyde + NAD+ + H2O <=> Aromatic acid + NADH + H+ (R01486, EC 1.2.1.29)
- Aromatic aldehyde + Oxygen + H2O <=> Aromatic acid + Hydrogen peroxide (R01489, EC 1.2.3.9)
- N-Acylsphingosine + H2O <=> Carboxylate + Sphingosine (R01493, EC 3.5.1.23)
- N-Acylsphingosine + H2O <=> Fatty acid + Sphingosine (R01494, EC 3.5.1.23)
- Glucosylceramide + H2O <=> D-Glucose + N-Acylsphingosine (R01498, EC 3.2.1.45, 3.2.1.62)
- 3-Hydroxybenzoate + Reduced acceptor + Oxygen <=> 2,3-Dihydroxybenzoate + Acceptor + H2O (R01508, EC 1.14.99.23)
- 3-Phospho-D-glycerate + H2O <=> D-Glycerate + Orthophosphate (R01511, EC 3.1.3.38)
- 3-Phospho-D-glyceroyl phosphate + H2O <=> 3-Phospho-D-glycerate + Orthophosphate (R01515, EC 3.6.1.7)
- D-Glucono-1,5-lactone + H2O <=> D-Gluconic acid (R01519, EC 3.1.1.17)
- Nucleoside triphosphate + H2O <=> Nucleotide + Diphosphate (R01532, EC 3.6.1.9)
- Isoflurophate + H2O <=> Diisopropyl phosphate + Hydrofluoric acid (R01533, EC 3.8.2.2)
- D-Gluconic acid <=> 2-Dehydro-3-deoxy-D-gluconate + H2O (R01538, EC 4.2.1.140, 4.2.1.39)
- D-Altronate <=> 2-Dehydro-3-deoxy-D-gluconate + H2O (R01540, EC 4.2.1.7)
- Adenosine + H2O <=> Inosine + Ammonia (R01560, EC 3.5.4.4)
- 3'-AMP + H2O <=> Adenosine + Orthophosphate (R01562, EC 3.1.3.6)
- N-Carbamoylsarcosine + H2O <=> Sarcosine + CO2 + Ammonia (R01563, EC 3.5.1.59)
- Creatine + H2O <=> Sarcosine + Urea (R01566, EC 3.5.3.3)
- dTMP + H2O <=> Thymidine + Orthophosphate (R01569, EC 3.1.3.35, 3.1.3.5)
- D-Glutamine + H2O <=> D-Glutamate + Ammonia (R01579, EC 3.5.1.2, 3.5.1.35)
- N-Acyl-D-glutamate + H2O <=> Carboxylate + D-Glutamate (R01581, EC 3.5.1.82)
- D-Glutamate <=> 5-Oxo-D-proline + H2O (R01583, EC 4.2.1.48)
- N-Methyl-L-alanine + H2O + NADP+ <=> Pyruvate + Methylamine + NADPH + H+ (R01584, EC 1.4.1.17)
- N-Methyl-2-oxoglutaramate + H2O <=> Methylamine + 2-Oxoglutarate (R01587, EC 3.5.1.36)
- Dimethylamine + H2O + Electron-transferring flavoprotein <=> Methylamine + Formaldehyde + Reduced electron-transferring flavoprotein (R01588, EC 1.5.8.1)
- Methylguanidine + H2O <=> Methylamine + Urea (R01589, EC 3.5.3.16)
- Arachidonate + Reduced acceptor + 2 Oxygen <=> Prostaglandin H2 + Acceptor + H2O (R01599, EC 1.14.99.1)
- 3-Oxopropanoate + NAD+ + H2O <=> Malonate + NADH + H+ (R01604, EC 1.2.1.15)
- 3-Oxopropanoate + NADP+ + H2O <=> Malonate + NADPH + H+ (R01607, EC 1.2.1.15)
- 3-Oxopropanoate + Nitrite + Hydrogen peroxide <=> 3-aci-Nitropropanoate + Oxygen + H2O (R01609, EC 1.7.3.5)
- 3-Oxopropanoate <=> Propynoate + H2O (R01611, EC 4.2.1.27)
- D-Xylulose 5-phosphate + Orthophosphate <=> Acetyl phosphate + D-Glyceraldehyde 3-phosphate + H2O (R01621, EC 4.1.2.9)
- Acyl-carrier protein + H2O <=> Pantetheine 4'-phosphate + Apo-[acyl-carrier protein] (R01623, EC 3.1.4.14)
- 3-Dehydroshikimate <=> 3,4-Dihydroxybenzoate + H2O (R01627, EC 4.2.1.118)
- 3-Hydroxybenzoate + Oxygen + NADPH + H+ <=> 3,4-Dihydroxybenzoate + NADP+ + H2O (R01628, EC 1.14.13.23)
- 3,4-Dihydroxybenzoate + Oxygen + NADH + H+ <=> Benzene-1,2,4-triol + CO2 + NAD+ + H2O (R01629, EC 1.14.13.64, 1.13.11.-)
- 3,4-Dihydroxybenzoate + Oxygen + NADPH + H+ <=> Benzene-1,2,4-triol + CO2 + NADP+ + H2O (R01630, EC 1.14.13.64, 1.13.11.-)
- 2-(Acetamidomethylene)succinate + 2 H2O <=> Acetate + Succinate semialdehyde + Ammonia + CO2 (R01649, EC 3.5.1.29)
- Succinate semialdehyde + Hydrogen cyanide + Ammonia <=> gamma-Amino-gamma-cyanobutanoate + H2O (R01650)
- 5,10-Methenyltetrahydrofolate + H2O <=> 10-Formyltetrahydrofolate + H+ (R01655, EC 3.5.4.9)
- dCMP + H2O <=> dUMP + Ammonia (R01663, EC 3.5.4.12)
- dCMP + H2O <=> Deoxycytidine + Orthophosphate (R01664, EC 3.1.3.5, 3.1.3.89)
- dCDP + H2O <=> dCMP + Orthophosphate (R01667, EC 3.6.1.12)
- dCTP + H2O <=> dCMP + Diphosphate (R01668, EC 3.6.1.12, 3.6.1.65)
- 5,10-Methylenetetrahydrofolate + H2O + dCMP <=> Tetrahydrofolate + 5-Hydroxymethyldeoxycytidylate (R01669, EC 2.1.2.8)
- Guanine + H2O <=> Xanthine + Ammonia (R01676, EC 3.5.4.3)
- Guanosine + H2O <=> Guanine + D-Ribose (R01677, EC 3.2.2.1, 3.2.2.8)
- Lactose + H2O <=> alpha-D-Glucose + D-Galactose (R01678, EC 3.2.1.108, 3.2.1.23)
- Tauropine + NAD+ + H2O <=> Taurine + Pyruvate + NADH + H+ (R01683, EC 1.5.1.23)
- Taurine + H2O + 2 Ferricytochrome c <=> Sulfoacetaldehyde + Ammonia + 2 Ferrocytochrome c + 2 H+ (R01685, EC 1.4.2.-)
- 5'-Butyrylphosphoinosine + H2O <=> IMP + Butanoic acid (R01690, EC 3.6.1.20)
- Hexadecanoic acid + 2 Hydrogen peroxide <=> Pentadecanal + CO2 + 3 H2O (R01703, EC 1.11.1.3)
- Hexadecanal + NAD+ + H2O <=> Hexadecanoic acid + NADH + H+ (R01704, EC 1.2.1.48)
- Hexadecanoic acid + Protein <=> Palmitoyl-protein + H2O (R01705, EC 3.1.2.22)
- Hexadecanoyl-[acp] + H2O <=> Acyl-carrier protein + Hexadecanoic acid (R01706, EC 2.3.1.85, 3.1.2.14)
- Pyridoxal + Oxygen + H2O <=> 4-Pyridoxate + Hydrogen peroxide (R01709, EC 1.2.3.1, 1.2.3.8)
- Pyridoxamine + H2O + Oxygen <=> Pyridoxal + Ammonia + Hydrogen peroxide (R01710, EC 1.4.3.5)
- Isomaltose + H2O <=> alpha-D-Glucose + D-Glucose (R01718, EC 3.2.1.10)
- Nicotinate + NADP+ + H2O <=> 6-Hydroxynicotinate + NADPH + H+ (R01720, EC 1.17.1.5)
- Nicotinate D-ribonucleotide + Diphosphate + ADP + Orthophosphate <=> Nicotinate + 5-Phospho-alpha-D-ribose 1-diphosphate + ATP + H2O + H+ (R01724, EC 6.3.4.21)
- Riboflavin + H2O <=> Ribitol + Lumichrome (R01732, EC 3.5.99.1)
- (R)-Lactaldehyde + NAD+ + H2O <=> (R)-Lactate + NADH + H+ (R01735, EC 1.2.1.23)
- (R)-S-Lactoylglutathione + H2O <=> Glutathione + (R)-Lactate (R01736, EC 3.1.2.6)
- 2-Phospho-D-glycerate + H2O <=> D-Glycerate + Orthophosphate (R01748, EC 3.1.3.20)
- D-Glyceraldehyde + NAD+ + H2O <=> D-Glycerate + NADH + H+ (R01752, EC 1.2.1.3)
- beta-L-Arabinoside + H2O <=> Alcohol + L-Arabinose (R01760, EC 3.2.1.88)
- Arabinan + H2O <=> Arabinan + L-Arabinose (R01762, EC 3.2.1.55)
- Hypoxanthine + NAD+ + H2O <=> Xanthine + NADH + H+ (R01768, EC 1.17.1.4)
- Hypoxanthine + Oxygen + H2O <=> Xanthine + Hydrogen peroxide (R01769, EC 1.17.3.2)
- Inosine + H2O <=> Hypoxanthine + D-Ribose (R01770, EC 3.2.2.1, 3.2.2.2)
- alpha-D-Glucose 6-phosphate + H2O <=> alpha-D-Glucose + Orthophosphate (R01788, EC 3.1.3.9)
- Starch + H2O <=> D-Glucose + Starch (R01790, EC 3.2.1.3)
- Dextrin + H2O <=> D-Glucose + Dextrin (R01791, EC 3.2.1.10, 3.2.1.3)
- Tetrahydrobiopterin + L-Phenylalanine + Oxygen <=> Dihydrobiopterin + L-Tyrosine + H2O (R01795, EC 1.14.16.1)
- CDP-diacylglycerol + H2O <=> CMP + Phosphatidate (R01797, EC 3.6.1.26)
- N-Acetylneuraminate + 2 Ferrocytochrome b5 + Oxygen + 2 H+ <=> N-Glycoloyl-neuraminate + 2 Ferricytochrome b5 + H2O (R01803, EC 1.14.18.2)
- N-Acetylneuraminate + Orthophosphate <=> N-Acetyl-D-mannosamine + Phosphoenolpyruvate + H2O (R01804, EC 2.5.1.56)
- N-Acetylneuraminate 9-phosphate + H2O <=> N-Acetylneuraminate + Orthophosphate (R01805, EC 3.1.3.29)
- N-Acetyl-O-acetylneuraminate + H2O <=> N-Acetylneuraminate + Acetate (R01810, EC 3.1.1.53)
- Tetrahydrobiopterin + L-Tryptophan + Oxygen <=> 5-Hydroxy-L-tryptophan + Dihydrobiopterin + H2O (R01814, EC 1.14.16.4)
- Tetrahydrobiopterin + L-Tyrosine + Oxygen <=> 3,4-Dihydroxy-L-phenylalanine + Dihydrobiopterin + H2O (R01815, EC 1.14.16.2)
- D-Erythrose 4-phosphate + NAD+ + H2O <=> 4-Phospho-D-erythronate + NADH + H+ (R01825, EC 1.2.1.72)
- Phosphoenolpyruvate + D-Erythrose 4-phosphate + H2O <=> 2-Dehydro-3-deoxy-D-arabino-heptonate 7-phosphate + Orthophosphate (R01826, EC 2.5.1.54)
- Androstenedione + Reduced acceptor + Oxygen <=> Testololactone + Acceptor + H2O (R01833, EC 1.14.99.12)
- Androstenedione + [Reduced NADPH---hemoprotein reductase] + Oxygen <=> 19-Hydroxyandrost-4-ene-3,17-dione + [Oxidized NADPH---hemoprotein reductase] + H2O (R01840, EC 1.14.14.14)
- Androstenedione + [Reduced NADPH---hemoprotein reductase] + Oxygen <=> 7alpha-Hydroxyandrost-4-ene-3,17-dione + [Oxidized NADPH---hemoprotein reductase] + H2O (R01842, EC 1.14.14.1)
- Sedoheptulose 1,7-bisphosphate + H2O <=> Sedoheptulose 7-phosphate + Orthophosphate (R01845, EC 3.1.3.11, 3.1.3.37)
- Methanethiol + Oxygen + H2O <=> Hydrogen sulfide + Formaldehyde + Hydrogen peroxide (R01851, EC 1.8.3.4)
- RCH2NH2 + H2O + Oxygen <=> Aldehyde + Ammonia + Hydrogen peroxide (R01853, EC 1.4.3.21)
- RCH2NH2 + H2O + Acceptor <=> Aldehyde + Ammonia + Reduced acceptor (R01854)
- dGTP + H2O <=> dGMP + Diphosphate (R01855, EC 3.6.1.-)
- dGTP + H2O <=> Deoxyguanosine + Triphosphate (R01856, EC 3.1.5.1)
- Anilide + H2O <=> Carboxylate + Aniline (R01862, EC 3.5.1.13)
- D-Cysteine + H2O <=> Hydrogen sulfide + Ammonia + Pyruvate (R01874, EC 4.4.1.15)
- 3'-UMP + H2O <=> Uridine + Orthophosphate (R01877, EC 3.1.3.6)
- Cytidine + H2O <=> Uridine + Ammonia (R01878, EC 3.5.4.5)
- Phosphocreatine + H2O <=> Creatine + Orthophosphate (R01882, EC 3.9.1.1)
- Creatinine + H2O <=> Creatine (R01884, EC 3.5.2.10)
- ADP-ribose + H2O <=> alpha-D-Ribose 1-phosphate + AMP (R01885, EC 3.6.1.21)
- N(omega)-(ADP-D-ribosyl)-L-arginine + H2O <=> L-Arginine + ADP-ribose (R01886, EC 3.2.2.19)
- gamma-Amino-gamma-cyanobutanoate + 2 H2O <=> Glutamate + Ammonia (R01887, EC 3.5.5.1)
- Isocitrate <=> cis-Aconitate + H2O (R01900, EC 4.2.1.3)
- Pyridoxine + Orthophosphate <=> Pyridoxine phosphate + H2O (R01911, EC 3.1.3.74)
- Spermidine + Oxygen + H2O <=> 1,3-Diaminopropane + 4-Aminobutyraldehyde + Hydrogen peroxide (R01914, EC 1.5.3.14, 1.5.99.6)
- Spermidine + Acceptor + H2O <=> 1,3-Diaminopropane + 4-Aminobutyraldehyde + Reduced acceptor (R01915, EC 1.5.99.6)
- Glutathionylspermidine + H2O <=> Glutathione + Spermidine (R01918, EC 3.5.1.78, 3.5.1.-)
- L-Carnitinamide + H2O <=> L-Carnitine + Ammonia + H+ (R01922, EC 3.5.1.73)
- O-Acylcarnitine + H2O <=> Fatty acid + L-Carnitine (R01924, EC 3.1.1.28)
- Trithionate + H2O <=> Thiosulfate + Sulfate (R01930, EC 3.12.1.1)
- 2-Oxoadipate + Ammonia + NAD+ <=> 2-Aminomuconate + NADH + H+ + H2O (R01937, EC 1.5.1.-)
- 2-Oxoadipate + Ammonia + NADP+ <=> 2-Aminomuconate + NADPH + H+ + H2O (R01938, EC 1.5.1.-)
- L-Formylkynurenine + H2O <=> Formate + L-Kynurenine (R01959, EC 3.5.1.9)
- L-Kynurenine + Oxygen + NADPH + H+ <=> 3-Hydroxy-L-kynurenine + NADP+ + H2O (R01960, EC 1.14.13.9)
- D-Glucosamine + Oxygen + H2O <=> 2-Amino-2-deoxy-D-gluconate + Hydrogen peroxide (R01962, EC 1.1.3.-)
- N-Sulfo-D-glucosamine + H2O <=> D-Glucosamine + Sulfate (R01963, EC 3.10.1.1)
- D-Glucosamine + D-Glucosaminide <=> D-Glucosaminide + H2O (R01966, EC 3.2.1.165)
- dGMP + H2O <=> Deoxyguanosine + Orthophosphate (R01968, EC 3.1.3.5, 3.1.3.89)
- (S)-3-Hydroxy-3-methylglutaryl-CoA + CoA <=> Acetyl-CoA + H2O + Acetoacetyl-CoA (R01978, EC 2.3.3.10)
- D-Galacturonate + NAD+ + H2O <=> D-Galactarate + NADH + H+ (R01981)
- Pectate + H2O <=> D-Galacturonate + Pectate (R01982, EC 3.2.1.15, 3.2.1.67)
- D-Galacturonate <=> D-Galacturonolactone + H2O (R01984)
- 4-Aminobutyraldehyde + NADP+ + H2O <=> 4-Aminobutanoate + NADPH + H+ (R01986, EC 1.2.1.3)
- 4-Aminobutanoate + Acetate <=> 4-Acetamidobutanoate + H2O (R01987, EC 3.5.1.63)
- 4-Guanidinobutanoate + H2O <=> 4-Aminobutanoate + Urea (R01990, EC 3.5.3.7)
- Homocarnosine + H2O <=> 4-Aminobutanoate + L-Histidine (R01992, EC 3.4.13.18, 3.4.13.20)
- (S)-Dihydroorotate + H2O <=> N-Carbamoyl-L-aspartate (R01993, EC 3.5.2.3)
- Long-chain alcohol + H2O + 2 NAD+ <=> Long-chain carboxylate + 2 NADH + 2 H+ (R01998, EC 1.1.1.192)
- Geranyl diphosphate + H2O <=> (-)-endo-Fenchol + Diphosphate (R02004, EC 4.2.3.10)
- Geranyl diphosphate + H2O <=> Sabinene hydrate + Diphosphate (R02006, EC 4.2.3.11)
- dATP + Thioredoxin disulfide + H2O <=> ATP + Thioredoxin (R02014, EC 1.17.4.2)
- dADP + Thioredoxin disulfide + H2O <=> Thioredoxin + ADP (R02017, EC 1.17.4.1)
- dUDP + Thioredoxin disulfide + H2O <=> Thioredoxin + UDP (R02018, EC 1.17.4.1)
- dGDP + Thioredoxin disulfide + H2O <=> GDP + Thioredoxin (R02019, EC 1.17.4.1)
- dGTP + Thioredoxin disulfide + H2O <=> GTP + Thioredoxin (R02020, EC 1.17.4.2)
- dCTP + Thioredoxin disulfide + H2O <=> CTP + Thioredoxin (R02022, EC 1.17.4.2)
- dUTP + Thioredoxin disulfide + H2O <=> UTP + Thioredoxin (R02023, EC 1.17.4.2)
- dCDP + Thioredoxin disulfide + H2O <=> Thioredoxin + CDP (R02024, EC 1.17.4.1)
- L-Methionine + Thioredoxin disulfide + H2O <=> L-Methionine S-oxide + Thioredoxin (R02025, EC 1.8.4.13, 1.8.4.14)
- Phosphatidylglycerol + H2O <=> 1,2-Diacyl-sn-glycerol + sn-Glycerol 3-phosphate (R02027, EC 3.1.4.3, 3.1.4.-)
- Phosphatidylglycerophosphate + H2O <=> Phosphatidylglycerol + Orthophosphate (R02029, EC 3.1.3.27)
- D-Glucono-1,5-lactone 6-phosphate + H2O <=> 6-Phospho-D-gluconate (R02035, EC 3.1.1.31)
- 6-Phospho-D-gluconate <=> 2-Dehydro-3-deoxy-6-phospho-D-gluconate + H2O (R02036, EC 4.2.1.12)
- Long-chain aldehyde + NAD+ + H2O <=> Long-chain carboxylate + NADH + H+ (R02039, EC 1.2.1.48)
- N-Long-chain-fatty-acyl-L-glutamate + H2O <=> Long-chain carboxylate + L-Glutamate (R02040, EC 3.5.1.55)
- N-(Long-chain-acyl)ethanolamine + H2O <=> Long-chain carboxylate + Ethanolamine (R02041, EC 3.5.1.60)
- Wax ester + H2O <=> Long-chain alcohol + Long-chain carboxylate (R02042, EC 3.1.1.50)
- Phosphatidylethanolamine + H2O <=> Ethanolamine + Phosphatidate (R02051, EC 3.1.4.4)
- Phosphatidylethanolamine + H2O <=> 1,2-Diacyl-sn-glycerol + Ethanolamine phosphate (R02052, EC 3.1.4.3, 3.1.4.62)
- Phosphatidylethanolamine + H2O <=> 1-Acyl-sn-glycero-3-phosphoethanolamine + Fatty acid (R02053, EC 3.1.1.4)
- Phosphatidylethanolamine + H2O <=> 2-Acyl-sn-glycero-3-phosphoethanolamine + Fatty acid (R02054, EC 3.1.1.32)
- N-Acetyl-D-glucosamine 6-phosphate + H2O <=> D-Glucosamine 6-phosphate + Acetate (R02059, EC 3.5.1.25)
- 3,4-Dihydroxy-L-phenylalanine + L-Tyrosine + Oxygen <=> Dopaquinone + 3,4-Dihydroxy-L-phenylalanine + H2O (R02078, EC 1.10.3.1, 1.14.18.1)
- (S)-3-Hydroxy-3-methylglutaryl-CoA + H2O <=> CoA + 3-Hydroxy-3-methylglutarate (R02083, EC 3.1.2.5)
- (S)-3-Hydroxy-3-methylglutaryl-CoA <=> 3-Methylglutaconyl-CoA + H2O (R02085, EC 4.2.1.18)
- dAMP + H2O <=> Deoxyadenosine + Orthophosphate (R02088, EC 3.1.3.5, 3.1.3.89)
- dTDP + H2O <=> dTMP + Orthophosphate (R02092, EC 3.6.1.5)
- dTTP + H2O <=> dTDP + Orthophosphate (R02095, EC 3.6.1.39, 3.6.1.5)
- dUTP + H2O <=> dUMP + Diphosphate (R02100, EC 3.6.1.23, 3.6.1.-)
- dUMP + H2O <=> Deoxyuridine + Orthophosphate (R02102, EC 3.1.3.5, 3.1.3.89)
- Xanthine + NAD+ + H2O <=> Urate + NADH + H+ (R02103, EC 1.17.1.4)
- Urate + Oxygen + H2O <=> 5-Hydroxyisourate + Hydrogen peroxide (R02106, EC 1.7.3.3)
- Xanthine + H2O + Oxygen <=> Urate + Hydrogen peroxide (R02107, EC 1.17.3.2)
- Starch + H2O <=> Dextrin + Starch (R02108, EC 3.2.1.1)
- Starch + H2O <=> Amylose + alpha-D-Glucose (R02109, EC 3.2.1.33)
- Steryl ester + H2O <=> Sterol + Fatty acid (R02115, EC 3.1.1.13)
- Retinal + NAD+ + H2O <=> Retinoate + NADH + H+ (R02123, EC 1.2.1.36)
- Retinal + Oxygen + H2O <=> Retinoate + Hydrogen peroxide (R02125, EC 1.2.3.1)
- Steroid + [Reduced NADPH---hemoprotein reductase] + Oxygen <=> 21-Hydroxysteroid + [Oxidized NADPH---hemoprotein reductase] + H2O (R02130, EC 1.14.14.16)
- Steroid + [Reduced NADPH---hemoprotein reductase] + Oxygen <=> 17alpha-Hydroxysteroid + [Oxidized NADPH---hemoprotein reductase] + H2O (R02131, EC 1.14.14.19)
- Thiamine + 2 Oxygen + H2O <=> Thiamine acetic acid + 2 Hydrogen peroxide (R02132, EC 1.1.3.23)
- Thiamine + H2O <=> 4-Amino-5-hydroxymethyl-2-methylpyrimidine + 5-(2-Hydroxyethyl)-4-methylthiazole + H+ (R02133, EC 3.5.99.2)
- Thiamin monophosphate + H2O <=> Thiamine + Orthophosphate (R02135, EC 3.1.3.1, 3.1.3.100)
- Cytidine + H2O <=> Cytosine + D-Ribose (R02137, EC 3.2.2.8)
- Barbiturate + H2O <=> 3-Oxo-3-ureidopropanoate (R02139, EC 3.5.2.1)
- Xanthine + H2O <=> 5-Ureido-4-imidazole carboxylate (R02141, EC 3.5.2.-)
- Xanthosine + H2O <=> Xanthine + D-Ribose (R02143, EC 3.2.2.1)
- Guanosine + H2O <=> Xanthosine + Ammonia (R02145, EC 3.5.4.15)
- Guanosine 3'-phosphate + H2O <=> Guanosine + Orthophosphate (R02148, EC 3.1.3.6)
- Histamine + Oxygen + H2O <=> Imidazole-4-acetaldehyde + Ammonia + Hydrogen peroxide (R02150, EC 1.4.3.22)
- Taxifolin + 2-Oxoglutarate + Oxygen <=> Quercetin + Succinate + CO2 + H2O (R02160, EC 1.14.20.6)
- Ubiquinol + Nitrate <=> Ubiquinone + Nitrite + H2O (R02165, EC 1.7.99.-)
- D-Mannitol 1-phosphate + H2O <=> Mannitol + Orthophosphate (R02167, EC 3.1.3.22)
- Penicillin + H2O <=> Carboxylate + 6-Aminopenicillanate (R02170, EC 3.5.1.11)
- Pyrimidine 5'-nucleotide + H2O <=> Pyrimidine + D-Ribose 5-phosphate + H+ (R02171, EC 3.2.2.10)
- Pyrimidine nucleoside + H2O <=> Pyrimidine + D-Ribose + H+ (R02172, EC 3.2.2.8)
- Tryptamine + H2O + Oxygen <=> Indole-3-acetaldehyde + Ammonia + Hydrogen peroxide (R02173, EC 1.4.3.22, 1.4.3.4)
- (-)-Menthol + Oxygen + NADPH + H+ <=> p-Menthane-3,8-diol + NADP+ + H2O (R02178, EC 1.14.13.46)
- N-Acyl-D-aspartate + H2O <=> Carboxylate + D-Aspartate (R02182, EC 3.5.1.83)
- N-Carbamoyl-D-amino acid + H2O <=> D-Amino acid + Ammonia + CO2 (R02190, EC 3.5.1.77)
- N-Acyl-D-amino acid + H2O <=> Carboxylate + D-Amino acid (R02192, EC 3.5.1.81)
- L-Isoleucine + NAD+ + H2O <=> (S)-3-Methyl-2-oxopentanoic acid + Ammonia + NADH + H+ (R02196, EC 1.4.1.9)
- L-Isoleucine + H2O + Oxygen <=> (S)-3-Methyl-2-oxopentanoic acid + Ammonia + Hydrogen peroxide (R02197, EC 1.4.3.2)
- Progesterone + Oxygen + NADPH + H+ <=> Testosterone acetate + NADP+ + H2O (R02210, EC 1.14.13.54)
- Progesterone + [Reduced NADPH---hemoprotein reductase] + Oxygen <=> 17alpha-Hydroxyprogesterone + [Oxidized NADPH---hemoprotein reductase] + H2O (R02211, EC 1.14.14.19)
- Progesterone + Reduced acceptor + Oxygen <=> Testosterone acetate + Acceptor + H2O (R02212, EC 1.14.99.4)
- Progesterone + [Reduced NADPH---hemoprotein reductase] + Oxygen <=> 11-Deoxycorticosterone + [Oxidized NADPH---hemoprotein reductase] + H2O (R02213, EC 1.14.14.16)
- Progesterone + [Reduced NADPH---hemoprotein reductase] + Oxygen <=> 11alpha-Hydroxyprogesterone + [Oxidized NADPH---hemoprotein reductase] + H2O (R02214, EC 1.14.14.197)
- Progesterone + 2 Reduced ferredoxin + Oxygen + 2 H+ <=> 11beta-Hydroxyprogesterone + 2 Oxidized ferredoxin + H2O (R02218, EC 1.14.15.4)
- Stearoyl-CoA + 2 Ferrocytochrome b5 + Oxygen + 2 H+ <=> Oleoyl-CoA + 2 Ferricytochrome b5 + 2 H2O (R02222, EC 1.14.19.1)
- Stearoyl-CoA + Malonyl-CoA + 2 NADPH + 2 H+ <=> Eicosanoyl-CoA + CO2 + 2 NADP+ + CoA + H2O (R02224)
- Streptomycin 6-phosphate + H2O <=> Streptomycin + Orthophosphate (R02228, EC 3.1.3.39)
- Cyclohexanone + Oxygen + NADPH + H+ <=> epsilon-Caprolactone + NADP+ + H2O (R02231, EC 1.14.13.22)
- Cyclohexylamine + Oxygen + H2O <=> Cyclohexanone + Hydrogen peroxide + Ammonia (R02233, EC 1.4.3.12)
- Phosphatidate + H2O <=> 1,2-Diacyl-sn-glycerol + Orthophosphate (R02239, EC 3.1.3.4, 3.1.3.81)
- 3'-Phosphopolynucleotide + H2O <=> Polynucleotide + Orthophosphate (R02248, EC 3.1.3.32)
- 5'-Phosphopolynucleotide + H2O <=> Polynucleotide + Orthophosphate (R02249, EC 3.1.3.33)
- Triacylglycerol + H2O <=> 1,2-Diacyl-sn-glycerol + Fatty acid (R02250, EC 3.1.1.3)
- trans-Cinnamate + [Reduced NADPH---hemoprotein reductase] + Oxygen <=> 4-Coumarate + [Oxidized NADPH---hemoprotein reductase] + H2O (R02253, EC 1.14.14.91)
- trans-Cinnamate + Oxygen + NADPH + H+ <=> trans-2-Hydroxycinnamate + NADP+ + H2O (R02254, EC 1.14.13.14)
- 5,6-Dihydrouracil + H2O <=> 3-Ureidopropionate (R02269, EC 3.5.2.2)
- 5-Aminopentanamide + H2O <=> 5-Aminopentanoate + Ammonia (R02273, EC 3.5.1.30)
- 5-Acetamidopentanoate + H2O <=> Acetate + 5-Aminopentanoate (R02276, EC 3.5.1.63)
- 2-Dehydro-3-deoxy-L-arabinonate <=> 2,5-Dioxopentanoate + H2O (R02278, EC 4.2.1.43)
- 5-Dehydro-4-deoxy-D-glucarate <=> 2,5-Dioxopentanoate + H2O + CO2 (R02279, EC 4.2.1.41)
- 1-Pyrroline-4-hydroxy-2-carboxylate + H2O <=> 2,5-Dioxopentanoate + Ammonia (R02280, EC 3.5.4.22)
- Alkane + 2 Reduced rubredoxin + Oxygen + 2 H+ <=> 2 Oxidized rubredoxin + Primary alcohol + H2O (R02281, EC 1.14.15.3)
- L-5-Carboxymethylhydantoin + H2O <=> N-Carbamoyl-L-aspartate (R02284, EC 3.5.2.4)
- N-Formimino-L-glutamate + H2O <=> L-Glutamate + Formamide (R02285, EC 3.5.3.8)
- N-Formimino-L-glutamate + H2O <=> N-Formyl-L-glutamate + Ammonia (R02286, EC 3.5.3.13)
- 4-Imidazolone-5-propanoate + H2O <=> N-Formimino-L-glutamate (R02288, EC 3.5.2.7)
- Folinic acid <=> 5,10-Methenyltetrahydrofolate + H2O (R02300, EC 2.1.2.10)
- N6-(L-1,3-Dicarboxypropyl)-L-lysine + NAD+ + H2O <=> L-Glutamate + L-2-Aminoadipate 6-semialdehyde + NADH + H+ (R02313, EC 1.5.1.9)
- N6-(L-1,3-Dicarboxypropyl)-L-lysine + NADP+ + H2O <=> L-Glutamate + L-2-Aminoadipate 6-semialdehyde + NADPH + H+ (R02315, EC 1.5.1.10)
- (S)-2,3,4,5-Tetrahydropyridine-2-carboxylate + H2O <=> L-2-Aminoadipate 6-semialdehyde (R02317, EC 1.2.1.31, 1.4.1.18)
- Nucleoside triphosphate + H2O <=> NDP + Orthophosphate (R02319, EC 3.6.1.15, 3.6.1.5)
- Nicotinamide D-ribonucleotide + H2O <=> Nicotinate D-ribonucleotide + Ammonia (R02322, EC 3.5.1.42)
- Nicotinamide D-ribonucleotide + H2O <=> Nicotinamide-beta-riboside + Orthophosphate (R02323, EC 3.1.3.5, 3.1.3.-)
- dCTP + H2O <=> dUTP + Ammonia (R02325, EC 3.5.4.13)
- dUTP + H2O <=> dUDP + Orthophosphate (R02330, EC 3.6.1.39)
- Chitin + n H2O <=> Chitosan + n Acetate (R02333, EC 3.5.1.41)
- Chitin + H2O <=> Chitobiose + Chitin (R02334, EC 3.2.1.14)
- Haloacetate + H2O <=> Glycolate + Halide (R02336, EC 3.8.1.3)
- 1-Haloalkane + H2O <=> Primary alcohol + Halide (R02337, EC 3.8.1.5)
- Indole + Oxygen + NADPH + H+ <=> Indoxyl + H2O + NADP+ (R02339, EC 1.14.16.-)
- N-D-Ribosylpurine + H2O <=> Purine + D-Ribose (R02341, EC 3.2.2.1)
- 19-Oxoandrost-4-ene-3,17-dione + Oxygen + [Reduced NADPH---hemoprotein reductase] <=> Estrone + Formate + [Oxidized NADPH---hemoprotein reductase] + H2O (R02351, EC 1.14.14.14)
- Estrone + H+ + Oxygen + NADH <=> 2-Hydroxyestrone + NAD+ + H2O (R02354, EC 1.14.14.1)
- Estrone + H+ + Oxygen + NADPH <=> 2-Hydroxyestrone + NADP+ + H2O (R02355, EC 1.14.14.1)
